Reaction: Pimpinellin = Sphondin
Not balanced or not checked.
Compounds:
- Pimpinellin (MNXM12698; chebi:8213), C13H10O5, charge 0, SMILES COC1=C2C=CC(=O)OC2=C2C=COC2=C1OC
- Sphondin (MNXM12952; chebi:81486), C12H8O4, charge 0, SMILES COC1=C2OC=CC2=C2OC(=O)C=CC2=C1

The same reaction in each source database:
- MetaCyc: sphondin = pimpinellin
- ModelSEED: Sphondin = Pimpinellin

Names: RXN-9692.c

Source identifiers: MetaCyc RXN-9692, ModelSEED rxn25772
MetaNetX MNXR122941
